Curated model of A. baumannii ATCC 19606 (BioModels MODEL2406250008): Fatty acid degradation; rn00650 Butanoate metabolism
Organism: Acinetobacter baumannii ATCC 19606 = CIP 70.34 = JCM 6841
1 reaction and 2 genes.

- (S)-3-Hydroxybutanoyl-CoA <-> (R)-3-Hydroxybutanoyl-CoA in the cytoplasm. (S)-3-Hydroxybutanoyl-CoA 3-epimerase (EC 5.1.2.3), encoded by PROKKA_01708 or PROKKA_00821.

Genes: PROKKA_01708, PROKKA_00821